(4E,11E)-2-hydroxytrideca-4,11-dien-1,2,3-tricarboxylate + 2 H(+) = [4-(deca-1,8-diyl)-2,5-dioxo-2,5-dihydro-3-furanyl]acetate + 2 H2O
Rhea reaction RHEA:77755

Left side:
- (4E,11E)-2-hydroxytrideca-4,11-dien-1,2,3-tricarboxylate: CHEBI:197445; formula C16H21O7, charge -3; SMILES C/C=C/CCCCC/C=C/C(C(=O)[O-])C(O)(CC(=O)[O-])C(=O)[O-]
- 2 x H(+) [hydron]: CHEBI:15378; formula H, charge 1; SMILES [H+]
Right side:
- [4-(deca-1,8-diyl)-2,5-dioxo-2,5-dihydro-3-furanyl]acetate: CHEBI:197420; formula C16H19O5, charge -1; SMILES C/C=C/CCCCC/C=C/C1=C(CC(=O)[O-])C(=O)OC1=O
- 2 x H2O [water]: CHEBI:15377; formula H2O, charge 0; SMILES O
Reaction SMILES (left to right): C/C=C/CCCCC/C=C/C(C(=O)[O-])C(O)(CC(=O)[O-])C(=O)[O-].[H+].[H+]>>C/C=C/CCCCC/C=C/C1=C(CC(=O)[O-])C(=O)OC1=O.[H]O[H].[H]O[H]
Status: approved, chemically balanced.

Enzymes curated in Swiss-Prot (2 proteins, 2 organisms):
- Fungal sp. (strain ATCC 74256): phiI, Alkylcitrate dehydratase phiI (A0A348HAY4; physiological direction left-to-right; experimental; PMID:26558485)
- Talaromyces stipitatus (strain ATCC 10500 / CBS 375.48 / QM 6759 / NRRL 1006) (Penicillium stipitatum): tstI, Alkylcitrate dehydratase phiI (B8MKZ4; physiological direction left-to-right; experimental; PMID:26558485)

Literature: PMID:26558485
